Reaction: D-ornithine (MNXM1148) + H(+) (MNXM1) = putrescine (MNXM118) + CO2 (MNXM13)
Mass and charge balanced.

The same reaction in each source database:
- KEGG: D-Ornithine <=> Putrescine + CO2
- MetaCyc: D-ornithine + H+ => putrescine + CO2
- Rhea: D-ornithine + H(+) = putrescine + CO2

Names: D-ornithine carboxy-lyase; D-ornithine/D-lysine decarboxylase
EC numbers: 4.1.1.116 (D-ornithine/D-lysine decarboxylase)
Source identifiers: KEGG R12304, MetaCyc RXN-20175, Rhea 59048
MetaNetX MNXR171240
